Proposed biosynthetic pathway for the formation of monolignols and flavonoids in angiosperms
Differential Substrate Inhibition Couples Kinetically Distinct 4-Coumarate:Coenzyme A Ligases with Spatially Distinct Metabolic Roles in Quaking Aspen. Scott A. Harding, et al. Plant Physiol. 2002 Feb;128(2):428-438. PMC148906, F6

Proposed biosynthetic pathway for the formation of monolignols and flavonoids in angiosperms. PAL, Phe ammonia-lyase; C4H, cinnamate 4-hydroxylase; C3H, 4-coumarate 3-hydroxylase; COMT, caffeate O-methyltransferase; F5H, ferulate 5-hydroxylase; CCoAOMT, caffeoyl-CoA O-methyltransferase; CCR, cinnamoyl-CoA reductase; CAld5H, coniferyl aldehyde 5-hydroxylase; AldOMT, 5-hydroxyconiferyl aldehyde O-methyltransferase; CAD, cinnamyl alcohol dehydrogenase; SAD, sinapyl alcohol dehydrogenase. 4CL substrates and products no longer considered to be involved in monolignol biosynthesis are shown in gray.
